Candidate Homo sapiens genes, from OCR of the figure and alias matching: SERPINF1, MAPK1, MAPK3, MAPK11, MAPK12, MAPK13, MAPK14, MAPK8, MAPK9, MAPK10, ITK, SLC22A3, RPS15, GPM6A, METTL3, MAP2K6, IGF2BP1

Caption: The regulatory function of oncogenic and tumor suppressor long non-coding RNAs in MAPK signaling pathway in the pathogenesis of esophageal cancer. 3UTR, 3' untranslated region; EMT, epithelial-mesenchymal transition; ERK1/2, extracellular-regulated kinase 1/2; ESCC, esophageal squamous cell carcinoma; IGF2BP1, insulin-like growth factor 2 mRNA binding protein 1; MAPK, mitogen-activated protein kinase; MKK6, mitogen-activated protein kinase kinase 6; m6A, N6-methyladenosine; miR-328-5P, microRNA-328-5p; P, phosphorylation
Paper: Current advances in the functional role of long non-coding RNAs in the oncogenesis and metastasis of esophageal squamous cell carcinoma: a narrative review. Haitao Wei, et al. Transl Cancer Res. 2025 Mar 27;14(3). PMC11985188, F5
Pathway figure: Regulatory function of oncogenic and tumor suppressor long non-coding RNAs in MAPK signaling pathway in the pathogenesis of esophageal cancer
